Relations of Homo sapiens KRT8P47 in Comparative Toxicogenomics Database, through Pathway Commons

KRT8P47 is affected by temozolomide [PMID 31758290]; zoledronic acid [PMID 24714768].